DIN4, branched chain alpha-keto acid dehydrogenase E1 beta (Arabidopsis thaliana)

Lipid-related gene in the LIPID MAPS Proteome Database (LMP009678). Gene ID 820547. UniProt Q9LDY2.

Synonyms: DARK INDUCIBLE 4; DIN4
Alternate names: branched chain alpha-keto acid dehydrogenase E1 beta
EC Number: 1.2.4.4
Summary: branched chain alpha-keto acid dehydrogenase E1 beta
Catalytic Activity: 3-methyl-2-oxobutanoate + [dihydrolipoyllysine-residue (2-methylpropanoyl)transferase] lipoyllysine = [dihydrolipoyllysine-residue (2- methylpropanoyl)transferase] S-(2- methylpropanoyl)dihydrolipoyllysine + CO(2).
Function: The branched-chain alpha-keto dehydrogenase complex catalyzes the overall conversion of alpha-keto acids to acyl-CoA and CO(2). It contains multiple copies of three enzymatic components: branched-chain alpha-keto acid decarboxylase (E1), lipoamide acyltransferase (E2) and lipoamide dehydrogenase (E3) (By similarity). Required during sugar starvation and acts under the control of a sugar-sensing mechanism involving Ser/Thr kinases and phosphatases. {ECO:0000250, ECO:0000269 PubMed:11080291, ECO:0000269 PubMed:11917081}.
Induction: By dark treatment. Down-regulated by sucrose in a hexokinase dependent manner. Up-regulated by Leucine and its derivative alpha-keto acid (KIC). {ECO:0000269 PubMed:10681595, ECO:0000269 PubMed:11080291, ECO:0000269 PubMed:11418132, ECO:0000269 PubMed:11917081}.
Subcellular Location: Mitochondrion matrix {ECO:0000250}.
Subunit: Heterotetramer of alpha and beta chains. {ECO:0000250}.
Tissue Specificity: Expressed in the non-photosynthetic organs such as siliques, flowers and roots. {ECO:0000269 PubMed:10681595}.
KEGG pathways: Biosynthesis of secondary metabolites; Metabolic pathways
Reactome pathways: Branched-chain amino acid catabolism
GO function: 3-methyl-2-oxobutanoate dehydrogenase (2-methylpropanoyl-transferring) activity (IEA)
GO process: cellular response to sucrose starvation (IEP); response to absence of light (IEP); response to sucrose (IEP)
GO component: mitochondrion (IEA)
Domains: Thiamin diphosphate-binding fold; Transketolase, C-terminal; Transketolase, C-terminal/Pyruvate-ferredoxin oxidoreductase, domain II; Transketolase-like, pyrimidine-binding domain